MNXR169014: reaction in the MetaNetX namespace

Reaction: reduced [NADPH--hemoprotein reductase] (MNXM1090405) + 17beta-estradiol (MNXM733896) + O2 (MNXM735438) = oxidized [NADPH--hemoprotein reductase] (MNXM1090406) + 6beta-hydroxyestradiol-17beta (MNXM3881) + H2O (WATER)
Not balanced or not checked.
Compounds:
- reduced [NADPH--hemoprotein reductase] (MNXM1090405; rheaG:11964)
- 17beta-estradiol (MNXM733896; chebi:16469), C18H24O2, charge 0, SMILES C[C@]12CC[C@@H]3C4=CC=C(O)C=C4CC[C@H]3[C@@H]1CC[C@@H]2O
- O2 (MNXM735438; chebi:15379), O2, charge 0, SMILES O=O
- oxidized [NADPH--hemoprotein reductase] (MNXM1090406; rheaG:11965)
- 6beta-hydroxyestradiol-17beta (MNXM3881; chebi:16784), C18H24O3, charge 0, SMILES C[C@]12CC[C@@H]3C4=CC=C(O)C=C4[C@H](O)C[C@H]3[C@@H]1CC[C@@H]2O
- H2O (WATER; mnx:WATER), H2O, charge 0, SMILES [H]O[H]

The same reaction in each source database:
- Rhea 47216: 17beta-estradiol + reduced [NADPH--hemoprotein reductase] + O2 = 6beta-hydroxyestradiol-17beta + oxidized [NADPH--hemoprotein reductase] + H2O + H(+)
